# Ras-related protein Rap-1A (RAP1A, UniProt P62834)

Organism: Homo sapiens

## Function
Induces morphological reversion of a cell line transformed by a Ras oncogene. Counteracts the mitogenic function of Ras, at least partly because it can interact with Ras GAPs and RAF in a competitive manner

## Reactions catalysed
Dual specificity mitogen-activated protein kinase kinase 2 => Dual specificity mitogen-activated protein kinase kinase 2 + Phosphate

## Reactions it takes part in
cAMP + Rap guanine nucleotide exchange factor 3 + Guanosine triphosphate + Ras-related protein Rap-1A => Guanosine diphosphate + Ras-related protein Rap-1A; catalysed by Rap guanine nucleotide exchange factor 3
Ras-related protein Rap-1A + Serine/threonine-protein kinase B-raf => Serine/threonine-protein kinase B-raf + Ras-related protein Rap-1A

## Regulation
Ras-related protein Rap-1A activates (+) Serine/threonine-protein kinase PAK 1